A human gene variant entry

[Variations]
* overexpression

[Networks]
* Transcription (cancer) (nt06240)
* Gastric cancer (nt06261)

[Diseases]
* Gastric cancer (H00018)

The variant described above: CDX2 overexpression
KEGG variant 1045v1, Homo sapiens
Type: 
Gene: CDX2  homeobox protein CDX-2 isoform 1

[References]
* Almeida R et al. Expression of intestine-specific transcription factors, CDX1 and CDX2, in intestinal metaplasia and gastric carcinomas. J Pathol 199:36-40 (2003) doi:10.1002/path.1246
* Tan P and Yeoh KG. Genetics and Molecular Pathogenesis of Gastric Adenocarcinoma. Gastroenterology 149:1153-1162.e3 (2015) doi:10.1053/j.gastro.2015.05.059
* Yuasa Y. Control of gut differentiation and intestinal-type gastric carcinogenesis. Nat Rev Cancer 3:592-600 (2003) doi:10.1038/nrc1141
* Vauhkonen M et al. Pathology and molecular biology of gastric cancer. Best Pract Res Clin Gastroenterol 20:651-74 (2006) doi:10.1016/j.bpg.2006.03.016
